protein citrullination
Source: HumanCyc, through Pathway Commons. Organism: Homo sapiens.
These relations were computed from reaction records, so a cited paper may support only one of the underlying steps.

Network:
PADI1 controls production of ammonium [PMID 12416996].
PADI2 controls production of ammonium [PMID 12392711].
PADI3 controls production of ammonium [PMID 11069618].
PADI4 controls production of ammonium [PMID 10488123].
PADI6 controls production of ammonium [PMID 12654293, 15087120].

Genes (5): PADI1, PADI2, PADI3, PADI4, PADI6
Small molecules (1): ammonium